Organism: Bacillus subtilis 168
Source: SubtiWiki

Genes in order:
1. yfiG (BSU_08260): D-chiro-inositol transport protein
2. yfiH (BSU_08270): unknown
3. yfiI (BSU_08280): unknown

Operon: yfiG to yfiI operon
